Pathway figure: Insulin has two signaling pathways within the insulin-sensitive cell: one that uses the PI-3 pathway regulates metabolic activity, and the other that uses the MAP kinase regulates mitogenic activity
Paper: Insulin: Potential Negative Consequences of Early Routine Use in Patients With Type 2 Diabetes. Harold E. Lebovitz. Diabetes Care. 2011 May;34(Suppl 2):S225-S230. PMC3632184, F2

Caption: Insulin has two signaling pathways within the insulin-sensitive cell: one that uses the PI-3 pathway regulates metabolic activity, and the other that uses the MAP kinase regulates mitogenic activity. In the normal cell, these activities are balanced. IRS, insulin receptor substrate. MAPKK, mitogen-activated protein kinase kinase.
